MNXR161891: Phospholipid: diacylglycerol acyltransferase (16:0/20:5(5Z,8Z,11Z,14Z,17Z)/20:4(5Z,8Z,11Z,14Z))

Reaction: 1,2-Diacyl-sn-glycerol(16:0/20:5(5Z,8Z,11Z,14Z,17Z)) (MNXM1091517) + Phosphatidylcholine(22:6(4Z,7Z,10Z,13Z,16Z,19Z)/20:4(5Z,8Z,11Z,14Z)) (MNXM1093820) = 1-22:6(4Z,7Z,10Z,13Z,16Z,19Z)-2-lysophosphatidylcholine (MNXM1091655) + Triacylglycerol (16:0/20:5(5Z,8Z,11Z,14Z,17Z)/20:4(5Z,8Z,11Z,14Z)) (MNXM1094183)
Not balanced or not checked.
Compounds:
- 1,2-Diacyl-sn-glycerol(16:0/20:5(5Z,8Z,11Z,14Z,17Z)) (MNXM1091517; biggM:12dgr160205n3)
- Phosphatidylcholine(22:6(4Z,7Z,10Z,13Z,16Z,19Z)/20:4(5Z,8Z,11Z,14Z)) (MNXM1093820; biggM:pc226n3204n6)
- 1-22:6(4Z,7Z,10Z,13Z,16Z,19Z)-2-lysophosphatidylcholine (MNXM1091655; biggM:1agpc226)
- Triacylglycerol (16:0/20:5(5Z,8Z,11Z,14Z,17Z)/20:4(5Z,8Z,11Z,14Z)) (MNXM1094183; biggM:tag160205n3204n6)

The same reaction in each source database:
- BiGG PLDAGAT_PALM_EPA_ARA_PC_8_c (Phospholipid: diacylglycerol acyltransferase (16:0/20:5(5Z,8Z,11Z,14Z,17Z)/20:4(5Z,8Z,11Z,14Z))): 1-22:6(4Z,7Z,10Z,13Z,16Z,19Z)-2-lysophosphatidylcholine + Triacylglycerol (16:0/20:5(5Z,8Z,11Z,14Z,17Z)/20:4(5Z,8Z,11Z,14Z)) = 1,2-Diacyl-sn-glycerol(16:0/20:5(5Z,8Z,11Z,14Z,17Z)) + Phosphatidylcholine(22:6(4Z,7Z,10Z,13Z,16Z,19Z)/20:4(5Z,8Z,11Z,14Z))
